EC 2.3.1.48: histone acetyltransferase (BRENDA) (part 26 of 26)

Names used (continued):
- P300/CBP-associated factor; Homo sapiens, Mus musculus, Gallus gallus [Arif 2009, Furdas 2011, Bastiaansen 2013, Kikuchi 2015, Zheng 2013, Liu 2019a]
- p300/CBP-associated factor (pCAF) (representing residues 492-658); Homo sapiens [Buczek-Thomas 2008]
- p300HAT; Homo sapiens [Kim 2009b]
- PA4534; Pseudomonas aeruginosa [Shin 2017]
- Pat; Streptomyces venezuelae, Actinosynnema mirum, Mycobacterium tuberculosis [Zhang 2018a, Rittershaus 2018]
- PCAF; Homo sapiens, Mus musculus, Gallus gallus, Ictidomys tridecemlineatus [Mai 2009, Dekker 2009, Gorsuch 2009, Li 2010, Ghizzoni 2009, Ravindra 2009, Arif 2009, Furdas 2011, Mehta 2011, Bastiaansen 2013, Kikuchi 2015, Zheng 2013, Liu 2019a, Fiorentino 2018, Rouble 2018]
- PCAF histone acetyltransferase; Homo sapiens [Pelletier 2003]
- PF11_0192; Plasmodium falciparum [Miao 2010]
- PfGCN5; Plasmodium falciparum [Fan 2004]
- PfGCN5 HAT; Plasmodium falciparum [Cui 2008]
- Piccolo NuA4 complex; Saccharomyces cerevisiae [Barrios 2007]
- protein acetyl-transferase; Mycobacterium tuberculosis [Rittershaus 2018]
- protein acetyltransferase; Streptomyces venezuelae, Actinosynnema mirum [Zhang 2018a]
- Qkf; Mus musculus [Voss 2009]
- regulator of Ty1 transposition protein 109 (UniProt); Saccharomyces cerevisiae [Fiorentino 2018]
- RmtA; Aspergillus nidulans [Trojer 2004]
- RmtB; Aspergillus nidulans [Trojer 2004]
- RPD3; Drosophila melanogaster [Feller 2015]
- Rtt109; Saccharomyces cerevisiae [Berndsen 2008, Yang 2010, Fillingham 2008, Albaugh 2010, Kolonko 2010, Fiorentino 2018]
- Rtt109 (fungal-specific histone acetyltransferase); Candida albicans [Lopes da Rosa 2010]
- Rv0998; Mycobacterium tuberculosis [Rittershaus 2018]
- SAS complex; Saccharomyces cerevisiae [Shia 2005]
- Sas2; Saccharomyces cerevisiae [Voss 2009]
- Sas3; Saccharomyces cerevisiae [Voss 2009]
- SRC1; Homo sapiens [Fiorentino 2018]
- SRC3; Homo sapiens [Fiorentino 2018]
- Sven 0867; Streptomyces venezuelae [Zhang 2018a]
- SvePatA; Streptomyces venezuelae [Zhang 2018a]
- TAF; Homo sapiens, Saccharomyces cerevisiae, Drosophila melanogaster [Fiorentino 2018]
- TAF1; Homo sapiens [Hilton 2005]
- Tat interacting protein of 60 kDa; Mus musculus [Voss 2009]
- Tat-interactive protein, 60 kDa; Homo sapiens [Achour 2009]
- TBP1; Homo sapiens, Saccharomyces cerevisiae, Drosophila melanogaster [Fiorentino 2018]
- TFIIIC90; Homo sapiens [Fiorentino 2018]
- tGCN5; Tetrahymena thermophila [Voloshchuk 2009]
- TgGCN5b; Toxoplasma gondii [Jeffers 2016b]
- TgMYST-B; Toxoplasma gondii [Vonlaufen 2010]
- Tip60; Homo sapiens, Drosophila melanogaster, Mus musculus, Caenorhabditis elegans, Human immunodeficiency virus 1 [Sun 2005, Achour 2009, Voss 2009, Berndsen 2008, Zhao 2012, Yang 2014, Fiorentino 2018, Rollins 2017]
- tumor suppressor histone H3 lysine 23 acetyltransferase; Homo sapiens [Simo-Riudalbas 2015]
- type B histone acetyltransferase; Schizosaccharomyces pombe, Saccharomyces cerevisiae [Benson 2007, Qin 2006]
- YfmK; Bacillus subtilis [Carabetta 2019]
- zMoz; Danio rerio [Voss 2009]

Organism:
- 3 enzyme forms: A1, A2, B; Physarum polycephalum [Lopez-Rodas 1992]
- 3 enzyme forms: I, II and III [Estepa 1983]
- Artemia nauplii [Estepa 1983]
- enzyme form type I and type II; Sus scrofa [Attisano 1990]

Temperature Range [°C]:
- 4 47 4-37°C: activity maximum, 47°C: 50% of activity maximum; Sus scrofa [Attisano 1990]

kcat (1/s):
- 0.005 3-azidopropionyl-CoA wild-type GCN5, pH and temperature not specified in the publication; Homo sapiens [Han 2017]
- 0.0067 4-pentynoyl-CoA pH and temperature not specified in the publication; Homo sapiens [Han 2017]
- 0.063 6-heptynoyl-CoA mutant GCN5 T612G, pH and temperature not specified in the publication; Homo sapiens [Han 2017]
- 0.148 3-azidopropionyl-CoA mutant GCN5 T612G, pH and temperature not specified in the publication; Homo sapiens [Han 2017]
- 0.208 4-pentynoyl-CoA mutant GCN5 T612G, pH and temperature not specified in the publication; Homo sapiens [Han 2017]
- 0.233 3-azidopropionyl-CoA pH and temperature not specified in the publication; Homo sapiens [Han 2017]
- 0.24 5-hexynoyl-CoA mutant GCN5 T612G, pH and temperature not specified in the publication; Homo sapiens [Han 2017]
- 0.567 acetyl-CoA pH and temperature not specified in the publication; Homo sapiens [Han 2017]
- 0.642 acetyl-CoA mutant GCN5 T612G, pH and temperature not specified in the publication; Homo sapiens [Han 2017]
- 0.788 acetyl-CoA wild-type GCN5, pH and temperature not specified in the publication; Homo sapiens [Han 2017]
- 0.8 acetyl-CoA enzyme form type I; Sus scrofa [Attisano 1990]
- 0.8 histone enzyme form type I; Sus scrofa [Attisano 1990]
- 12 acetyl-CoA enzyme form type II; Sus scrofa [Attisano 1990]
- 12 histone enzyme form type II; Sus scrofa [Attisano 1990]

pH Optimum:
- 7.4 assay at; Sus scrofa [Attisano 1990]

Specific activity (µmol/min/mg):
- 0.0000077 enzyme form I; Artemia nauplii [Estepa 1983]
- 0.0000118 enzyme forms II and III; Artemia nauplii [Estepa 1983]
- activation of p300 HAT activity and acetylation of the AR by bombesin in PC cells; Homo sapiens [Gong 2006]

Ki (mM):
- 0.0015 2-(4-pyridyl)-isothiazol-3(2H)-one PCAF; Homo sapiens [Gorsuch 2009]
- 0.003 2-(4-pyridyl)-isothiazol-3(2H)-one p300; Homo sapiens [Gorsuch 2009]
- 0.0054 2-(4-dimethylaminoaniline)-isothiazol-3(2H)-one PCAF; Homo sapiens [Gorsuch 2009]
- 0.0065 2-(3-pyridyl)-isothiazol-3(2H)-one PCAF; Homo sapiens [Gorsuch 2009]
- 0.0075 2-(4-morpholinoaniline)-isothiazol-3(2H)-one PCAF; Homo sapiens [Gorsuch 2009]
- 0.0099 2-(4-morpholinoaniline)-isothiazol-3(2H)-one p300; Homo sapiens [Gorsuch 2009]
- 0.0144 2-(3-pyridyl)-isothiazol-3(2H)-one p300; Homo sapiens [Gorsuch 2009]
- 0.019 2-(2-pyridyl)-isothiazol-3(2H)-one PCAF; Homo sapiens [Gorsuch 2009]
- 0.0198 2,5-diphenylisothiazol-3(2H)-one PCAF; Homo sapiens [Gorsuch 2009]
- 0.023 2-phenylisothiazol-3(2H)-one p300; Homo sapiens [Gorsuch 2009]
- 0.028 2-(2-pyridyl)-isothiazol-3(2H)-one p300; Homo sapiens [Gorsuch 2009]
- 0.028 2-phenylisothiazol-3(2H)-one PCAF; Homo sapiens [Gorsuch 2009]
- 0.032 4-methyl-2-phenylisothiazol-3(2H)-one PCAF; Homo sapiens [Gorsuch 2009]
- 0.0427 4-azidomethyl-2-phenyl-isothiazol-3(2H)-one PCAF; Homo sapiens [Gorsuch 2009]
- 0.058 5-azidomethyl-2-phenylisothiazol-3(2H)-one PCAF; Homo sapiens [Gorsuch 2009]
- 0.102 4-methoxymethyl-2-phenyl-isothiazol-3(2H)-one PCAF; Homo sapiens [Gorsuch 2009]
- 0.109 5-hydroxymethyl-2-phenylisothiazol-3(2H)-one PCAF; Homo sapiens [Gorsuch 2009]
- 0.162 5-acetoxymethyl-2-phenylisothiazol-3(2H)-one PCAF; Homo sapiens [Gorsuch 2009]
- 0.2 4-methyl-5-methoxy-2-phenyl-isothiazol-3(2H)-one above, PCAF; Homo sapiens [Gorsuch 2009]
- 0.2 5-chloro-4-methyl-2-phenylisothiazol-3(2H)-one above, PCAF; Homo sapiens [Gorsuch 2009]
- 0.2 5-methyl-2-phenylisothiazol-3(2H)-one above, PCAF; Homo sapiens [Gorsuch 2009]
- 0.2 5-phenylureidomethyl-2-phenylisothiazol-3(2H)-one above, PCAF; Homo sapiens [Gorsuch 2009]

KM (mM):
- 0.0002 3-azidopropionyl-CoA mutant GCN5 T612G, pH and temperature not specified in the publication; Homo sapiens [Han 2017]
- 0.0003 6-heptynoyl-CoA mutant GCN5 T612G, pH and temperature not specified in the publication; Homo sapiens [Han 2017]
- 0.0006 5-hexynoyl-CoA mutant GCN5 T612G, pH and temperature not specified in the publication; Homo sapiens [Han 2017]
- 0.0009 4-pentynoyl-CoA mutant GCN5 T612G, pH and temperature not specified in the publication; Homo sapiens [Han 2017]
- 0.0024 4-pentynoyl-CoA pH and temperature not specified in the publication; Homo sapiens [Han 2017]
- 0.0037 acetyl-CoA wild-type GCN5, pH and temperature not specified in the publication; Homo sapiens [Han 2017]
- 0.004 acetyl-CoA mutant GCN5 T612G, pH and temperature not specified in the publication; Homo sapiens [Han 2017]
- 0.0082 3-azidopropionyl-CoA wild-type GCN5, pH and temperature not specified in the publication; Homo sapiens [Han 2017]
- 0.0086 3-azidopropionyl-CoA pH and temperature not specified in the publication; Homo sapiens [Han 2017]
- 0.0173 acetyl-CoA pH and temperature not specified in the publication; Homo sapiens [Han 2017]
- Michaelis-Menten kinetics; Homo sapiens [Han 2017]

kcat/KM (1/mM/s):
- 0.61 3-azidopropionyl-CoA wild-type GCN5, pH and temperature not specified in the publication; Homo sapiens [Han 2017]
- 160.5 acetyl-CoA mutant GCN5 T612G, pH and temperature not specified in the publication; Homo sapiens [Han 2017]
- 2.79 4-pentynoyl-CoA pH and temperature not specified in the publication; Homo sapiens [Han 2017]
- 210 6-heptynoyl-CoA mutant GCN5 T612G, pH and temperature not specified in the publication; Homo sapiens [Han 2017]
- 212.97 acetyl-CoA wild-type GCN5, pH and temperature not specified in the publication; Homo sapiens [Han 2017]
- 231.11 4-pentynoyl-CoA mutant GCN5 T612G, pH and temperature not specified in the publication; Homo sapiens [Han 2017]
- 27.09 3-azidopropionyl-CoA pH and temperature not specified in the publication; Homo sapiens [Han 2017]
- 32.78 acetyl-CoA pH and temperature not specified in the publication; Homo sapiens [Han 2017]
- 400 5-hexynoyl-CoA mutant GCN5 T612G, pH and temperature not specified in the publication; Homo sapiens [Han 2017]
- 740 3-azidopropionyl-CoA mutant GCN5 T612G, pH and temperature not specified in the publication; Homo sapiens [Han 2017]

IC50 (mM):
- 0.0068 pH and temperature not specified in the publication Homo sapiens 4-[(4Z)-4-[[5-(4,5-dimethyl-2-nitrophenyl)furan-2-yl]methylidene]-3-methyl-5-oxo-4,5-dihydro-1H-pyrazol-1-yl]benzoic acid 0.0141 pH and temperature not specified in the publication Homo sapiens 4-[(4Z)-4-[[5-(4,5-dimethyl-2-nitrophenyl)furan-2-yl]methylidene]-3-methyl-5-oxo-4,5-dihydro-1H-pyrazol-1-yl]-N-(prop-2-yn-1-yl)benzamide; Homo sapiens [Shrimp 2016]

References:
[Lopez-Rodas 1992] Lopez-Rodas, G.; Brosch, G.; Golderer, G.; Lindner, H.; Grobner, P.; Loidl, P. Enzymes involved in the dynamic equilibrium of core histone acetylation of Physarum polycephalum (1992), FEBS Lett., 296, 82-86.
[Attisano 1990] Attisano, L.; Lewis, P.N. Purification and characterization of two porcine liver nuclear histone acetyltransferases (1990), J. Biol. Chem., 265, 3949-3955.
[Estepa 1983] Estepa, I.; Pestana, A. Isolation and partial characterization of three histone-specific acetyltransferases from Artemia (1983), Eur. J. Biochem., 132, 249-254.
[Trojer 2004] Trojer, P.; Dangl, M.; Bauer, I.; Graessle, S.; Loidl, P.; Brosch, G. Histone methyltransferases in Aspergillus nidulans: evidence for a novel enzyme with a unique substrate specificity (2004), Biochemistry, 43, 10834-10843.
[Fan 2004] Fan, Q.; An, L.; Cui, L. Plasmodium falciparum histone acetyltransferase, a yeast GCN5 homologue involved in chromatin remodeling (2004), Eukaryot. Cell, 3, 264-276.
[Shia 2005] Shia, W.J.; Osada, S.; Florens, L.; Swanson, S.K.; Washburn, M.P.; Workman, J.L. Characterization of the yeast trimeric-SAS acetyltransferase complex (2005), J. Biol. Chem., 280, 11987-11994.
[Pelletier 2003] Pelletier, N.; Champagne, N.; Lim, H.; Yang, X.J. Expression, purification, and analysis of MOZ and MORF histone acetyltransferases (2003), Methods, 31, 24-32.
[Benson 2007] Benson, L.J.; Phillips, J.A.; Gu, Y.; Parthun, M.R.; Hoffman, C.S.; Annunziato, A.T. Properties of the type B histone acetyltransferase Hat1: H4 tail interaction, site preference, and involvement in DNA repair (2007), J. Biol. Chem., 282, 836-842.
[Barrios 2007] Barrios, A.; Selleck, W.; Hnatkovich, B.; Kramer, R.; Sermwittayawong, D.; Tan, S. Expression and purification of recombinant yeast Ada2/Ada3/Gcn5 and Piccolo NuA4 histone acetyltransferase complexes (2007), Methods, 41, 271-277.
[Hilton 2005] Hilton, T.L.; Li, Y.; Dunphy, E.L.; Wang, E.H. TAF1 histone acetyltransferase activity in Sp1 activation of the cyclin D1 promoter (2005), Mol. Cell. Biol., 25, 4321-4332.
[Qin 2006] Qin, S.; Parthun, M.R. Recruitment of the type B histone acetyltransferase Hat1p to chromatin is linked to DNA double-strand breaks (2006), Mol. Cell. Biol., 26, 3649-3658.
[Gong 2006] Gong, J.; Zhu, J.; Goodman, O.B.; Pestell, R.G.; Schlegel, P.N.; Nanus, D.M.; Shen, R. Activation of p300 histone acetyltransferase activity and acetylation of the androgen receptor by bombesin in prostate cancer cells (2006), Oncogene, 25, 2011-2021.
[Sun 2005] Sun, Y.; Jiang, X.; Chen, S.; Fernandes, N.; Price, B.D. A role for the Tip60 histone acetyltransferase in the acetylation and activation of ATM (2005), Proc. Natl. Acad. Sci. USA, 102, 13182-13187.
[Cui 2008] Cui, L.; Miao, J.; Furuya, T.; Fan, Q.; Li, X.; Rathod, P.K.; Su, X.Z.; Cui, L. Histone acetyltransferase inhibitor anacardic acid causes changes in global gene expression during in vitro Plasmodium falciparum development (2008), Eukaryot. Cell, 7, 1200-1210.
[Buczek-Thomas 2008] Buczek-Thomas, J.A.; Hsia, E.; Rich, C.B.; Foster, J.A.; Nugent, M.A. Inhibition of histone acetyltransferase by glycosaminoglycans (2008), J. Cell. Biochem., 105, 108-120.
[Achour 2009] Achour, M.; Fuhrmann, G.; Alhosin, M.; Ronde, P.; Chataigneau, T.; Mousli, M.; Schini-Kerth, V.B.; Bronner, C. UHRF1 recruits the histone acetyltransferase Tip60 and controls its expression and activity (2009), Biochem. Biophys. Res. Commun., 390, 523-528.
[Voss 2009] Voss, A.K.; Thomas, T. MYST family histone acetyltransferases take center stage in stem cells and development (2009), Bioessays, 31, 1050-1061.
[Mai 2009] Mai, A.; Rotili, D.; Tarantino, D.; Nebbioso, A.; Castellano, S.; Sbardella, G.; Tini, M.; Altucci, L. Identification of 4-hydroxyquinolines inhibitors of p300/CBP histone acetyltransferases (2009), Bioorg. Med. Chem. Lett., 19, 1132-1135.
[Voloshchuk 2009] Voloshchuk, N.; Zhu, A.Y.; Snydacker, D.; Montclare, J.K. Positional effects of monofluorinated phenylalanines on histone acetyltransferase stability and activity (2009), Bioorg. Med. Chem. Lett., 19, 5449-5451.
[Dekker 2009] Dekker, F.J.; Ghizzoni, M.; van der Meer, N.; Wisastra, R.; Haisma, H.J. Inhibition of the PCAF histone acetyl transferase and cell proliferation by isothiazolones (2009), Bioorg. Med. Chem., 17, 460-466.
[Gorsuch 2009] Gorsuch, S.; Bavetsias, V.; Rowlands, M.G.; Aherne, G.W.; Workman, P.; Jarman, M.; McDonald, E. Synthesis of isothiazol-3-one derivatives as inhibitors of histone acetyltransferases (HATs) (2009), Bioorg. Med. Chem., 17, 467-474.
[Li 2010] Li, X.; Hu, X.; Patel, B.; Zhou, Z.; Liang, S.; Ybarra, R.; Qiu, Y.; Felsenfeld, G.; Bungert, J.; Huang, S. H4R3 methylation facilitates beta-globin transcription by regulating histone acetyltransferase binding and H3 acetylation (2010), Blood, 115, 2028-2037.
[Berndsen 2008] Berndsen, C.E.; Denu, J.M. Catalysis and substrate selection by histone/protein lysine acetyltransferases (2008), Curr. Opin. Struct. Biol., 18, 682-689.
[Yang 2010] Yang, J.H.; Freudenreich, C.H. The Rtt109 histone acetyltransferase facilitates error-free replication to prevent CAG/CTG repeat contractions (2010), DNA Repair, 9, 414-420.
[Ghizzoni 2009] Ghizzoni, M.; Haisma, H.J.; Dekker, F.J. Reactivity of isothiazolones and isothiazolone-1-oxides in the inhibition of the PCAF histone acetyltransferase (2009), Eur. J. Med. Chem., 44, 4855-4861.
[Ravindra 2009] Ravindra, K.C.; Selvi, B.R.; Arif, M.; Reddy, B.A.; Thanuja, G.R.; Agrawal, S.; Pradhan, S.K.; Nagashayana, N.; Dasgupta, D.; Kundu, T.K. Inhibition of lysine acetyltransferase KAT3B/p300 activity by a naturally occurring hydroxynaphthoquinone, plumbagin (2009), J. Biol. Chem., 284, 24453-24464.
[Arif 2009] Arif, M.; Pradhan, S.K.; Thanuja, G.R.; Vedamurthy, B.M.; Agrawal, S.; Dasgupta, D.; Kundu, T.K. Mechanism of p300 specific histone acetyltransferase inhibition by small molecules (2009), J. Med. Chem., 52, 267-277.
[Fillingham 2008] Fillingham, J.; Recht, J.; Silva, A.C.; Suter, B.; Emili, A.; Stagljar, I.; Krogan, N.J.; Allis, C.D.; Keogh, M.C.; Greenblatt, J.F. Chaperone control of the activity and specificity of the histone H3 acetyltransferase Rtt109 (2008), Mol. Cell. Biol., 28, 4342-4353.
[Kim 2009b] Kim, M.K.; Shin, J.M.; Eun, H.C.; Chung, J.H. The role of p300 histone acetyltransferase in UV-induced histone modifications and MMP-1 gene transcription (2009), PLoS ONE, 4, e4864.
[Lopes da Rosa 2010] Lopes da Rosa, J.; Boyartchuk, V.L.; Zhu, L.J.; Kaufman, P.D. Histone acetyltransferase Rtt109 is required for Candida albicans pathogenesis (2010), Proc. Natl. Acad. Sci. USA, 107, 1594-1599.
[Albaugh 2010] Albaugh, B.N.; Kolonko, E.M.; Denu, J.M. Kinetic mechanism of the Rtt109-Vps75 histone acetyltransferase-chaperone complex (2010), Biochemistry, 49, 6375-6385.
[Furdas 2011] Furdas, S.D.; Shekfeh, S.; Bissinger, E.M.; Wagner, J.M.; Schlimme, S.; Valkov, V.; Hendzel, M.; Jung, M.; Sippl, W. Synthesis and biological testing of novel pyridoisothiazolones as histone acetyltransferase inhibitors (2011), Bioorg. Med. Chem., 19, 3678-3689.
[Vonlaufen 2010] Vonlaufen, N.; Naguleswaran, A.; Coppens, I.; Sullivan, W.J. MYST family lysine acetyltransferase facilitates ataxia telangiectasia mutated (ATM) kinase-mediated DNA damage response in Toxoplasma gondii (2010), J. Biol. Chem., 285, 11154-11161.
[Zhao 2012] Zhao, H.; Jin, S.; Gewirtz, A.M. The histone acetyltransferase TIP60 interacts with c-Myb and inactivates its transcriptional activity in human leukemia (2012), J. Biol. Chem., 287, 925-934.
[Mehta 2011] Mehta, K.R.; Yang, C.Y.; Montclare, J.K. Modulating substrate specificity of histone acetyltransferase with unnatural amino acids (2011), Mol. Biosyst., 7, 3050-3055.
[Miao 2010] Miao, J.; Fan, Q.; Cui, L.; Li, X.; Wang, H.; Ning, G.; Reese, J.C.; Cui, L. The MYST family histone acetyltransferase regulates gene expression and cell cycle in malaria parasite Plasmodium falciparum (2010), Mol. Microbiol., 78, 883-902.
[Kolonko 2010] Kolonko, E.M.; Albaugh, B.N.; Lindner, S.E.; Chen, Y.; Satyshur, K.A.; Arnold, K.M.; Kaufman, P.D.; Keck, J.L.; Denu, J.M. Catalytic activation of histone acetyltransferase Rtt109 by a histone chaperone (2010), Proc. Natl. Acad. Sci. USA, 107, 20275-20280.
[Bastiaansen 2013] Bastiaansen, A.J.; Ewing, M.M.; de Boer, H.C.; van der Pouw Kraan, T.C.; de Vries, M.R.; Peters, E.A.; Welten, S.M.; Arens, R.; Moore, S.M.; Faber, J.E.; Jukema, J.W.; Hamming, J.F.; Nossent, A.Y.; Quax, P.H. Lysine acetyltransferase PCAF is a key regulator of arteriogenesis (2013), Arterioscler. Thromb. Vasc. Biol., 33, 1902-1910.
[Kikuchi 2015] Kikuchi, H.; Nakayama, M.; Kuribayashi, F.; Mimuro, H.; Imajoh-Ohmi, S.; Nishitoh, H.; Nakayama, T. Histone acetyltransferase PCAF is involved in transactivation of Bcl-6 and Pax5 genes in immature B cells (2015), Biochem. Biophys. Res. Commun., 467, 509-513.
[Simo-Riudalbas 2015] Simo-Riudalbas, L.; Perez-Salvia, M.; Setien, F.; Villanueva, A.; Moutinho, C.; Martinez-Cardus, A.; Moran, S.; Berdasco, M.; Gomez, A.; Vidal, E.; Soler, M.; Heyn, H.; Vaquero, A.; de la Torre, C.; Barcelo-Batllori, S.; Vidal, A.; Roz, L.; Pastorino, U.; Szakszon, K.; Borck, G.; Moura, C.S.; Carneiro, F.; Zondervan, I.; Savola, S.; Iwakawa, R.; Kohno, T.; Yokota, J.; Esteller, M. KAT6B is a tumor suppressor histone H3 lysine 23 acetyltransferase undergoing genomic loss in small cell lung cancer (2015), Cancer Res., 75, 3936-3945.
[Yang 2014] Yang, C.; Ngo, L.; Zheng, Y.G. Rational design of substrate-based multivalent inhibitors of the histone acetyltransferase Tip60 (2014), ChemMedChem, 9, 537-541.
[Zheng 2013] Zheng, X.; Gai, X.; Ding, F.; Lu, Z.; Tu, K.; Yao, Y.; Liu, Q. Histone acetyltransferase PCAF up-regulated cell apoptosis in hepatocellular carcinoma via acetylating histone H4 and inactivating AKT signaling (2013), Mol. Cancer, 12, 96.
[Feller 2015] Feller, C.; Forne, I.; Imhof, A.; Becker, P.B. Global and specific responses of the histone acetylome to systematic perturbation (2015), Mol. Cell, 57, 559-571.
[Han 2017] Han, Z.; Chou, C.W.; Yang, X.; Bartlett, M.G.; Zheng, Y.G. Profiling cellular substrates of lysine acetyltransferases GCN5 and p300 with orthogonal labeling and click chemistry (2017), ACS Chem. Biol., 12, 1547-1555 .
[Shrimp 2016] Shrimp, J.H.; Sorum, A.W.; Garlick, J.M.; Guasch, L.; Nicklaus, M.C.; Meier, J.L. Characterizing the covalent targets of a small molecule inhibitor of the lysine acetyltransferase P300 (2016), ACS Med. Chem. Lett., 7, 151-155 .
[Jeffers 2016b] Jeffers, V.; Gao, H.; Checkley, L.A.; Liu, Y.; Ferdig, M.T.; Sullivan, W.J. Garcinol inhibits GCN5-mediated lysine acetyltransferase activity and prevents replication of the parasite Toxoplasma gondii (2016), Antimicrob. Agents Chemother., 60, 2164-2170 .
[Shin 2017] Shin, S.; Choe, J. Crystal structure of Pseudomonas aeruginosa N-acetyltransferase PA4534 (2017), Biochem. Biophys. Res. Commun., 487, 236-240 .
[Zhang 2018a] Zhang, H.; Xu, X. Protein acetylation an important mechanism in actinobacteria (2018), Biosci. Rep., 38, BSR20170851 .
[Liu 2019a] Liu, Y.; Bao, C.; Wang, L.; Han, R.; Beier, U.H.; Akimova, T.; Cole, P.A.; Dent, S.Y.R.; Hancock, W.W. Complementary roles of GCN5 and PCAF in Foxp3+ T-regulatory cells (2019), Cancers (Basel), 11, 554 .
[Rittershaus 2018] Rittershaus, E.S.C.; Baek, S.H.; Krieger, I.V.; Nelson, S.J.; Cheng, Y.S.; Nambi, S.; Baker, R.E.; Leszyk, J.D.; Shaffer, S.A.; Sacchettini, J.C.; Sassetti, C.M. A lysine acetyltransferase contributes to the metabolic adaptation to hypoxia in Mycobacterium tuberculosis (2018), Cell Chem. Biol., 25, 1495-1505.e3 .
[Fiorentino 2018] Fiorentino, F.; Mai, A.; Rotili, D. Lysine acetyltransferase inhibitors structure-activity relationships and potential therapeutic implications (2018), Future Med. Chem., 10, 1067-1091 .
[Rouble 2018] Rouble, A.N.; Hawkins, L.J.; Storey, K.B. Roles for lysine acetyltransferases during mammalian hibernation (2018), J. Therm. Biol., 74, 71-76 .
[Rollins 2017] Rollins, M.; Huard, S.; Morettin, A.; Takuski, J.; Pham, T.T.; Fullerton, M.D.; Cote, J.; Baetz, K. Lysine acetyltransferase NuA4 and acetyl-CoA regulate glucose-deprived stress granule formation in Saccharomyces cerevisiae (2017), PLoS Genet., 13, e1006626 .
[Carabetta 2019] Carabetta, V.J.; Greco, T.M.; Cristea, I.M.; Dubnau, D. YfmK is an Nepsilon-lysine acetyltransferase that directly acetylates the histone-like protein HBsu in Bacillus subtilis (2019), Proc. Natl. Acad. Sci. USA, 116, 3752-3757 .